Pancreatic adenocarcinoma pathway
Organism: Homo sapiens. WikiPathways WP4263.
Classified as: disease pathway; pancreatic adenocarcinoma; pancreatic ductal cell; cancer pathway; phosphatidylinositol 3-kinase-Akt signaling pathway; Jak-Stat signaling pathway

Infiltrating ductal adenocarcinoma is the most common malignancy of the pancreas. When most investigators use the term 'pancreatic cancer' they are referring to pancreatic ductal adenocarcinoma (PDA). Normal duct epithelium progresses to infiltrating cancer through a series of histologically defined precursors, Pancreatic Intraepithelial Neoplasia (PanINs). The overexpression of HER-2/neu (ERBB2) and activating point mutations in the K-ras gene occur early, inactivation of the p16 gene (CDKN2A) at an intermediate stage, and the inactivation of p53, SMAD4, and BRCA2 occur relatively late. Activated K-ras engages multiple effector pathways. Although EGF receptors are conventionally regarded as upstream activators of RAS proteins, they can also act as RAS signal transducers via RAS-induced autocrine activation of the EGFR family ligands. Moreover, PDA shows extensive genomic instability and aneuploidy. Telomere attrition and mutations in p53 and BRCA2 are likely to contribute to these phenotypes. Inactivation of the SMAD4 tumor suppressor gene leads to loss of the inhibitory influence of the transforming growth factor-beta signaling pathway.

The progression of disease and associated mutations is defined based on the arrow at the top, from left to right.
Phosphorylation sites were added based on information from PhosphoSitePlus (R), www.phosphosite.org.

How the pathway is wired (the order is not curated; it follows the arrows of the diagram):
1. Normal duct -> PanIN-1A (dashed line)
2. PanIN-1A -> PanIN-1B (dashed line)
3. PanIN-1B -> PanIN-2 (dashed line)
4. PanIN-2 -> PanIN-3 (dashed line)
5. PanIN-3 -> Adenocarcinoma (dashed line)
6. (TGFB1, TGFB2, TGFB3) binds (TGFBR1 {P at Ser191, P at Ser187, P at Thr185, P at Thr186, P at Ser189}, TGFBR2 {P at Ser409, P at Ser213, P at Ser416})
7. (TGFBR1 {P at Ser191, P at Ser187, P at Thr185, P at Thr186, P at Ser189}, TGFBR2 {P at Ser409, P at Ser213, P at Ser416}) -> (SMAD2 {P at Ser465, P at Ser467, P at Ser464}, SMAD3, SMAD4)
8. (SMAD2 {P at Ser465, P at Ser467, P at Ser464}, SMAD3, SMAD4) -> Growth inhibition [nucleus] (dashed line)
9. (TGFA, EGF) binds EGFR {P at Tyr1110, P at Tyr1016, P at Tyr1172, P at Tyr1197, P at Tyr1069, P at Tyr1092} [pancreatic ductal cell]
10. (EGFR {P at Tyr1110, P at Tyr1016, P at Tyr1172, P at Tyr1197, P at Tyr1069, P at Tyr1092}, ERBB2 {P at Tyr877, P at Tyr1196, +, P at Tyr1222, P at Tyr1248}) -> JAK1 [pancreatic ductal cell]
11. (EGFR {P at Tyr1110, P at Tyr1016, P at Tyr1172, P at Tyr1197, P at Tyr1069, P at Tyr1092}, ERBB2 {P at Tyr877, P at Tyr1196, +, P at Tyr1222, P at Tyr1248}) -> (PIK3CA, PIK3CB, PIK3CD, PIK3R1 {P at Ser608}, PIK3R2, PIK3R3) (dashed line)
12. JAK1 [pancreatic ductal cell] -> (STAT1 {P at Tyr701, P at Ser727}, STAT3)
13. (STAT1 {P at Tyr701, P at Ser727}, STAT3) drives transcription or translation of VEGFA [nucleus] (dashed line)
14. VEGFA [nucleus] -> Angiogenesis [nucleus] (dashed line)
15. (PIK3CA, PIK3CB, PIK3CD, PIK3R1 {P at Ser608}, PIK3R2, PIK3R3) -> PIP3 [pancreatic ductal cell]
16. PIP3 [pancreatic ductal cell] -> (AKT1 {P at Ser473, P at Thr308}, AKT2, AKT3)
17. (AKT1 {P at Ser473, P at Thr308}, AKT2, AKT3) -> MTOR {P at Ser1415, P at Ser2448} [pancreatic ductal cell]
18. (AKT1 {P at Ser473, P at Thr308}, AKT2, AKT3) -> BCL2L1 [pancreatic ductal cell] (dashed line)
19. (AKT1 {P at Ser473, P at Thr308}, AKT2, AKT3) -> (NFKB1, RELA) (dashed line)
20. MTOR {P at Ser1415, P at Ser2448} [pancreatic ductal cell] -> (RPS6KB1 {P at Thr412, P at Ser394, P at Ser434}, RPS6KB2)
21. BCL2L1 [pancreatic ductal cell] -> Cell survival [pancreatic ductal cell] (dashed line)
22. (NFKB1, RELA) drives transcription or translation of Anti-apoptotic genes [nucleus] (dashed line)
23. KRAS [pancreatic ductal cell] -> (PIK3CA, PIK3CB, PIK3CD, PIK3R1 {P at Ser608}, PIK3R2, PIK3R3)
24. KRAS [pancreatic ductal cell] -> RALGDS [pancreatic ductal cell]
25. KRAS [pancreatic ductal cell] -> (RAF1, ARAF, BRAF {P at Ser614})
26. PIP3 [pancreatic ductal cell] -> ARHGEF6 [pancreatic ductal cell]
27. PIP3 [pancreatic ductal cell] -> (AKT1, AKT2, AKT3)
28. ARHGEF6 [pancreatic ductal cell] -> (RAC1, RAC2, RAC3)
29. (RAC1, RAC2, RAC3) -> (PAK4, BUB1B-PAK6, PAK1, PAK2, PAK3, PAK6 (BUB1B-PAK6), PAK5)
30. (RAC1, RAC2, RAC3) -> (NFKB1, RELA)
31. (PAK4, BUB1B-PAK6, PAK1, PAK2, PAK3, PAK6 (BUB1B-PAK6), PAK5) -> Cytoskeleton remodeling [pancreatic ductal cell] (dashed line)
32. (AKT1, AKT2, AKT3) -> (CHUK {P at Ser176}, IKBKB {P at Ser181}, IKBKG)
33. (AKT1, AKT2, AKT3) -| BAD {P at Ser99, P at Ser134} [pancreatic ductal cell]
34. (AKT1, AKT2, AKT3) -| CASP9 {P at Ser196} [pancreatic ductal cell]
35. (CHUK {P at Ser176}, IKBKB {P at Ser181}, IKBKG) -> (NFKB1, RELA) (dashed line)
36. BAD {P at Ser99, P at Ser134} [pancreatic ductal cell] -| BCL2L1 [pancreatic ductal cell]
37. CASP9 {P at Ser196} [pancreatic ductal cell] -> Supressed apoptosis [pancreatic ductal cell] (dashed line)
38. RALGDS [pancreatic ductal cell] -> (RALA, RALB)
39. (RALA, RALB) -> RALBP1 [pancreatic ductal cell]
40. (RALA, RALB) -> (PLD1, PLD2)
41. RALBP1 [pancreatic ductal cell] -> (RAC1, RAC2, RAC3, CDC42)
42. (RAC1, RAC2, RAC3, CDC42) -> (MAPK8, MAPK9, MAPK10)
43. (MAPK8, MAPK9, MAPK10) drives transcription or translation of Proliferative genes [nucleus] (dashed line)
44. Proliferative genes [nucleus] -> TGFA (dashed line)
45. (PLD1, PLD2) -> PA [pancreatic ductal cell] (dashed line)
46. (RAF1, ARAF, BRAF {P at Ser614}) -> (MAP2K1 {P at Ser218, P at Ser222}, MAP2K2 {P at Ser222, P at Ser226})
47. (MAP2K1 {P at Ser218, P at Ser222}, MAP2K2 {P at Ser222, P at Ser226}) -> (MAPK1 {P at Tyr187, P at Thr185}, MAPK3 {P at Tyr204, P at Thr202})
48. (MAP2K1 {P at Ser218, P at Ser222}, MAP2K2 {P at Ser222, P at Ser226}) -> (MAPK8, MAPK9, MAPK10)
49. (MAPK1 {P at Tyr187, P at Thr185}, MAPK3 {P at Tyr204, P at Thr202}) drives transcription or translation of Proliferative genes [nucleus] (dashed line)
50. (PRKCD, RIPK4) -| PEBP1 [pancreatic ductal cell]
51. PEBP1 [pancreatic ductal cell] -| RAF1 [pancreatic ductal cell] (PMID 29436617)
52. DUSP6 [pancreatic ductal cell] -| (MAPK1 {P at Tyr187, P at Thr185}, MAPK3 {P at Tyr204, P at Thr202}) (PMID 12759238)
53. (BRCA2, RAD51) -> DS DNA break repair [nucleus]
54. DNA damage [nucleus] -> TP53 [nucleus]
55. TP53 [nucleus] drives transcription or translation of (CDKN1A, BAX, DDB2, GADD45A, GADD45B, GADD45G, BAK1, POLK)
56. CDKN2A [nucleus] -| (CDK4, CDK6, CCND1)
57. (CDK4, CDK6, CCND1) -> (RB1, E2F1, E2F2, E2F3)
58. (RB1, E2F1, E2F2, E2F3) -> [G1/S cell cycle control] [nucleus] (dashed line)

Members (87): DUSP6, ARHGEF6, PRKCD, KRAS, RAC1, RAC2, RAC3, PAK4, BUB1B-PAK6, PAK1, PAK2, PAK3, PAK5, AKT1, AKT2, AKT3, CHUK, IKBKB, IKBKG, NFKB1, RELA, BAD, BCL2L1, CASP9, RAF1, MAP2K1, MAP2K2, MAPK1, MAPK3, RALGDS, RALA, RALB, PLD1, RALBP1, CDC42, PIK3CA, PIK3CB, PIK3CD, PIK3R1, PIK3R2, PIK3R3, ARAF, BRAF, MAPK8, MAPK9, MAPK10, TGFA, EGF, EGFR, ERBB2, MTOR, RPS6KB1, RPS6KB2, JAK1, STAT1, STAT3, VEGFA, TGFB1, TGFB2, TGFB3, TGFBR1, TGFBR2, SMAD2, SMAD3, SMAD4, BRCA2, RAD51, TP53, CDKN1A, BAX, DDB2, GADD45A, GADD45B, GADD45G, BAK1, POLK, CDKN2A, CDK4, CDK6, CCND1, RB1, E2F1, E2F2, E2F3, RIPK4, PEBP1, PLD2

Compounds: PA, PIP3

Linked pathways: PI3K-Akt signaling; ERBB signaling pathway; Apoptosis; VEGF signaling pathway; G1/S cell cycle control; Cell cycle; TGFb signaling pathway
Diagram labels: Pancreatic ductal cell; Nucleus
References:
- EGFR autophosphorylation Reactome. URL https://reactome.org/content/detail/R-HSA-177934
- Hornbeck PV et al. (2015) PhosphoSitePlus, 2014: mutations, PTMs and recalibrations. Nucleic Acids Res. PMID 25514926
- Pancreatic cancer - Homo sapiens (human) KEGG. URL https://www.kegg.jp/entry/hsa05212
- Furukawa T et al. (2003) Potential tumor suppressive pathway involving DUSP6/MKP-3 in pancreatic cancer. Am J Pathol. PMID 12759238
- Qi ZH et al. (2018) RIPK4/PEBP1 axis promotes pancreatic cancer cell migration and invasion by activating RAF1/MEK/ERK signaling. Int J Oncol. PMID 29436617